STX6 (syntaxin 6)
Signalling relations curated in SPIKE. Organism: Homo sapiens.

- Upstream: ATM regulates (effect not stated) STX6 by phosphorylation [Matsuoka 2007, PMID 17525332]
- Interacts with: NSF (IP) [PMID 20562859]; GOPC (IP) [PMID 16189514]; STX7 (IP) [PMID 16189514]; VAMP4 (IP) [PMID 16189514]; SNAP23 (IP) [PMID 16189514]